Fetal Alcohol Syndrome
Organism: Homo sapiens
Source: DisGeNet, disease

Members (15):
- ADNP, BCL2, BPIFA1, CAT, CHL1, ERCC6L, GABPA, NOS1, OTX2, PDGFRA, PIK3CA, REST, SLITRK2, SRF, VIP